Causal activity model. Organism: Danio rerio.

1. activity of srp54 [mutant phenotype: PMID 40328346]
   is causally upstream of or within regulation of motor neuron axon guidance [mutant phenotype: PMID 40328346]

Gene products: srp54

Model: Regulation of motor neuron axon guidance enabled by srp54 Drer